Relations of Homo sapiens ANKRD53 in Comparative Toxicogenomics Database, through Pathway Commons
This database curates links between chemicals and genes. Its gene-to-gene pairs are inferred by rule, often only because both genes are linked to the same chemical, so the cited papers may not show a direct effect.

ANKRD53 has its expression controlled by INS [PMID 28628672].
ANKRD53 is affected by 3-isobutyl-1-methyl-7H-xanthine [PMID 28628672]; 4,4'-sulfonyldiphenol [PMID 28628672]; N(alpha)-methyl-L-tryptophan [PMID 31054353]; Resveratrol [PMID 23557933]; aristolochic acid A [PMID 33212167]; benzo[a]pyrene [PMID 22316170, 27901495]; bisphenol A [PMID 31601247]; butanal [PMID 26079696]; dexamethasone [PMID 28628672]; ethylparaben [PMID 37690743]; indometacin [PMID 28628672]; paracetamol [PMID 26690555]; valproic acid [PMID 25979313].